Regulated entity: DHX16
Type: protein
Organism: Homo sapiens
Identifier: O60231
Protein name: Pre-mRNA-splicing factor ATP-dependent RNA helicase DHX16

Curated causal relations that act on it:
GPKOW (G-patch domain and KOW motifs-containing protein) up-regulates the quantity of DHX16 by binding.
  Evidence (PMID 25296192; Homo sapiens, HeLa cell): In this report, we showed that GPKOW interacted directly with the DHX16/hPRP2 and with RNA. Immuno-depletion of GPKOW from HeLa nuclear extracts resulted in an inactive spliceosome that still bound DHX16.